Compound: Nizatidine
KEGG compound C07270

Properties:
  Formula: C12H21N5O2S2
  Exact mass: 331.1137
  Mol weight: 331.46

Comment:
  Same as: D00440

Cross-references:
  CAS: 76963-41-2
  PubChem: 9479
  NIKKAJI: J32.887A
